Compound: Batrachotoxin
KEGG compound C13750

[Properties]
Formula: C31H42N2O6
Exact mass: 538.3043
Mol weight: 538.67

[Classification]
Natural toxins > Venoms > Frog venoms > Alkaloids

[Cross-references]
CAS: 23509-16-2
PubChem: 586339
ChEBI: 181922 34554
KNApSAcK: C00027919
NIKKAJI: J54.476K
